Stmn3: innate immunity interactions
Curated in InnateDB. Organism: Mus musculus.

- Stat3 physically interacts with Stmn3 (physical interaction). two hybrid, PMID 16401721